EC 3.4.13, Dipeptidases (SABIO-RK enzyme)
Class: Hydrolases > Acting on peptide bonds (peptide hydrolases) > Dipeptidases

Reactions measured:
- H2O + D-Alanyl-D-alanine <-> 2 D-Alanine
- H2O + D-Alanyl-D-serine <-> D-Alanine + D-Serine
- H2O + D-Seryl-D-alanine <-> D-Alanine + D-Serine
- H2O + L-Leucyl-L-methionine <-> L-Leucine + L-Methionine
- H2O + L-Alanyl-L-valine <-> L-Alanine + L-Valine
- H2O + L-Alanyl-L-tyrosine <-> L-Alanine + L-Tyrosine
- H2O + L-Phenylalanyl-L-phenylalanine <-> 2 L-Phenylalanine
- H2O + L-Leucyl-L-leucine <-> 2 L-Leucine
- H2O + L-Alanyl-L-alanine <-> 2 L-Alanine
- H2O + Phe-Phe <-> Phenylalanine
- H2O + Ala-Phe <-> Alanine + Phenylalanine
- H2O + Arg-Phe <-> Phenylalanine + Arginine
- H2O + Tyr-Ala <-> Alanine + Tyrosine
- H2O + Met-Phe <-> Methionine + Phenylalanine
- H2O + Tyr-Leu <-> Tyrosine + Leucine
- H2O + Phe-Met <-> Methionine + Phenylalanine
- H2O + Val-Phe <-> Phenylalanine + Valine
- H2O + Phe-Gly <-> Glycine + Phenylalanine
- H2O + Arg-Gly <-> Glycine + Arginine
- H2O + Lys-Tyr <-> Tyrosine + Lysine
- H2O + Gly-Tyr <-> Glycine + Tyrosine
- H2O + Gly-His <-> Glycine + Histidine
- H2O + Tyr-Phe <-> Tyrosine + Phenylalanine
- H2O + Tyr-Gly <-> Glycine + Tyrosine
- H2O + Phe-Tyr <-> Tyrosine + Phenylalanine
- H2O + Ala-Tyr <-> Alanine + Tyrosine
- H2O + Pro-Phe <-> Phenylalanine + Proline
- H2O + Gly-Phe <-> Glycine + Phenylalanine
- H2O + Ala-His <-> Histidine + Alanine
- H2O + L-Cysteinylglycine <-> Glycine + L-Cysteine